Procaine Drug Metabolism Action Pathway (SMP0143165, PW144833)

Organism: Homo sapiens
Category: Drug Action

Compounds and other labels in the diagram:
Procaine